MNXR198253: reaction in the MetaNetX namespace

Reaction: UDP (MNXM1102128) + phlorizin chalcone (MNXM1372466) + H(+) (MNXM1) = UDP-alpha-D-glucose (MNXM1364019) + 2',4,4',6'-tetrahydroxychalcone (MNXM727324)
Mass and charge balanced.
Compounds:
- UDP (MNXM1102128; chebi:58223), C9H11N2O12P2, charge -3, SMILES O=C1C=CN([C@@H]2O[C@H](COP(=O)([O-])OP(=O)([O-])[O-])[C@@H](O)[C@H]2O)C(=O)N1
- phlorizin chalcone (MNXM1372466; chebi:80486), C21H22O10, charge 0, SMILES O=C(/C=C/C1=CC=C(O)C=C1)C1=C(O)C=C(O)C=C1O[C@@H]1O[C@H](CO)[C@@H](O)[C@H](O)[C@H]1O
- H(+) (MNXM1; mnx:PROTON), H, charge 1, SMILES [H+]
- UDP-alpha-D-glucose (MNXM1364019; chebi:58885), C15H22N2O17P2, charge -2, SMILES O=C1C=CN([C@@H]2O[C@H](COP(=O)([O-])OP(=O)([O-])O[C@H]3O[C@H](CO)[C@@H](O)[C@H](O)[C@H]3O)[C@@H](O)[C@H]2O)C(=O)N1
- 2',4,4',6'-tetrahydroxychalcone (MNXM727324; chebi:15413), C15H12O5, charge 0, SMILES O=C(/C=C/C1=CC=C(O)C=C1)C1=C(O)C=C(O)C=C1O
EC numbers: 2.4.1.-

The same reaction in each source database:
- KEGG R08013: Naringenin chalcone + UDP-glucose <=> Phlorizin chalcone + UDP
